Organism: Methylibium petroleiphilum PM1
Source: RegPrecise 3
Regulator type: Transcription factor
Regulation mode: activator
Size: 6 genes in 2 operons
Method: comparative genomics reconstruction; positions are relative to the first gene's start codon

Regulated operons:
Operon pbrT-PF04116-czcD-czcC
  Site: ACCCTGTAGTGGCTACGGACT at -78 (score 5.4)
  pbrT (Mpe_A2353): Pb(II) uptake protein, ILT family
  PF04116 (Mpe_A2354): Sterol desaturase
  czcD (Mpe_A2355): Co/Zn/Cd efflux protein
  czcC (Mpe_A2356): Heavy metal efflux RND outer membrane protein
Operon czcD-PF01841
  Site: ACTCTGGAGCAGCTACAGGGT at -55 (score 6)
  czcD (Mpe_A1655): Co/Zn/Cd efflux protein
  PF01841 (Mpe_A1654): Transglutaminase-like protein

Regulon: CadR-PbrR regulon
Biological process: Lead resistance; Cadmium resistance
Effector: Lead ion, (Pb2+); Cadmium, ion (Cd2+)
Regulator family: MerR
Regulator locus tag: Mpe_A1657
Regulog: CadR-PbrR - Comamonadaceae
